cyanoginosin LR
Danio rerio, Comparative Toxicogenomics Database, MeSH C057862

Cyanoginosin LR results in decreased expression of mRNA:
- adcyap1b, fshb, gh1, gnrh2, gnrh3, igf1, igf2a, igf2b, igf2r, igf3, lhcgr, thraa, thrb, tshba, ttr (PMID 37295766)
- casp8, cldn10e, il10, oclnb, tgfb1a (PMID 34438504)

Cyanoginosin LR results in increased expression of protein:
- actc1b, lmf2b, myl4, pdhb, rpl8, ttn.1 (PMID 33295630)
- anxa4, as3mt, ppiaa, sod1, suclg2 (PMID 19822598)
- atg12, atg5, hspa5 (PMID 34175825)

Cyanoginosin LR results in increased expression of mRNA:
- casp9, cat, cxcl8a, il1b, sod1 (PMID 34438504)
- baxa, bcl2a, casp3a, tp53 (PMID 22407967)
- cyp19a1b, lhb (PMID 37295766)

Cyanoginosin LR results in decreased expression of protein:
- actn4, amy2a, cpa4, cpb1, ela3l, esd, fahd1, hacl1, pgls (PMID 19822598)
- stxbp1b (PMID 33295630)

Cyanoginosin LR affects the expression of mRNA:
- adcyap1a, CHRB, fshr, ghra (PMID 37295766)

Cyanoginosin LR affects the expression of protein:
- aoc1 (PMID 34438504)

Interactions in context:
- [beta-N-methylamino-L-alanine co-treated with cyanoginosin LR] results in increased expression of ACTC1B protein (PMID 33295630)
- cyanoginosin LR affects the reaction [Glyphosate affects the expression of AOC1 protein] (PMID 34438504)
- Glyphosate affects the reaction [cyanoginosin LR affects the expression of AOC1 protein] (PMID 34438504)
- cyanoginosin LR promotes the reaction [Glyphosate results in increased expression of BAXA mRNA] (PMID 34438504)
- Glyphosate promotes the reaction [cyanoginosin LR results in increased expression of BAXA mRNA] (PMID 34438504)
- cyanoginosin LR inhibits the reaction [Glyphosate results in increased expression of BCL2A mRNA] (PMID 34438504)
- Glyphosate promotes the reaction [cyanoginosin LR results in increased expression of BCL2A mRNA] (PMID 34438504)
- cyanoginosin LR affects the reaction [Glyphosate results in increased expression of CASP3A mRNA] (PMID 34438504)
- Glyphosate affects the reaction [cyanoginosin LR results in increased expression of CASP3A mRNA] (PMID 34438504)
- [Glyphosate co-treated with cyanoginosin LR] results in decreased expression of CASP3A mRNA (PMID 34438504)
- [Glyphosate co-treated with cyanoginosin LR] results in decreased expression of CASP8 mRNA (PMID 34438504)
- cyanoginosin LR inhibits the reaction [Glyphosate results in increased expression of CASP9 mRNA] (PMID 34438504)
- cyanoginosin LR inhibits the reaction [Glyphosate results in increased expression of CAT mRNA] (PMID 34438504)
- Glyphosate inhibits the reaction [cyanoginosin LR results in increased expression of CAT mRNA] (PMID 34438504)
- [Glyphosate co-treated with cyanoginosin LR] results in decreased expression of CLDN10E mRNA (PMID 34438504)
- cyanoginosin LR promotes the reaction [Glyphosate results in increased expression of CXCL8A mRNA] (PMID 34438504)
- Glyphosate promotes the reaction [cyanoginosin LR results in increased expression of CXCL8A mRNA] (PMID 34438504)
- cyanoginosin LR promotes the reaction [Glyphosate results in decreased expression of IL10 mRNA] (PMID 34438504)
- cyanoginosin LR affects the reaction [Glyphosate results in increased expression of IL1B mRNA] (PMID 34438504)
- cyanoginosin LR promotes the reaction [Glyphosate results in increased expression of IL1B mRNA] (PMID 34438504)
- Glyphosate affects the reaction [cyanoginosin LR results in increased expression of IL1B mRNA] (PMID 34438504)
- Glyphosate promotes the reaction [cyanoginosin LR results in increased expression of IL1B mRNA] (PMID 34438504)
- [beta-N-methylamino-L-alanine co-treated with cyanoginosin LR] results in increased expression of LMF2B protein (PMID 33295630)
- [beta-N-methylamino-L-alanine co-treated with cyanoginosin LR] results in increased expression of MYL4 protein (PMID 33295630)
- Glyphosate inhibits the reaction [cyanoginosin LR results in decreased expression of OCLNB mRNA] (PMID 34438504)
- [beta-N-methylamino-L-alanine co-treated with cyanoginosin LR] results in increased expression of PDHB protein (PMID 33295630)
- [beta-N-methylamino-L-alanine co-treated with cyanoginosin LR] results in increased expression of RPL8 protein (PMID 33295630)
- SLCO1D1 protein results in increased transport of cyanoginosin LR (PMID 26055554)
- SLCO1F2 protein alternative form results in increased transport of cyanoginosin LR (PMID 26055554)
- cyanoginosin LR promotes the reaction [Glyphosate results in increased expression of SOD1 mRNA] (PMID 34438504)
- Glyphosate promotes the reaction [cyanoginosin LR results in increased expression of SOD1 mRNA] (PMID 34438504)
- [beta-N-methylamino-L-alanine co-treated with cyanoginosin LR] results in decreased expression of STXBP1B protein (PMID 33295630)
- [beta-N-methylamino-L-alanine co-treated with cyanoginosin LR] results in increased expression of TARDBPB protein (PMID 33295630)
- [cyanoginosin LR co-treated with Glyphosate] results in decreased expression of TGFB1A mRNA (PMID 34438504)
- [Glyphosate co-treated with cyanoginosin LR] results in decreased expression of TGFB1A mRNA (PMID 34438504)
- [Glyphosate co-treated with cyanoginosin LR] results in decreased expression of TJP1A mRNA (PMID 34438504)
- Glyphosate inhibits the reaction [cyanoginosin LR results in increased expression of TP53 mRNA] (PMID 34438504)
- [beta-N-methylamino-L-alanine co-treated with cyanoginosin LR] results in increased expression of TTN.1 protein (PMID 33295630)

Effects on cell and tissue processes:
- cyanoginosin LR affects detection of oxidative stress, in Intestines (PMID 34438504)
- [cyanoginosin LR affects detection of oxidative stress] which affects the abundance of Malondialdehyde, in Intestines (PMID 34438504)
- Glyphosate affects the reaction [[cyanoginosin LR affects detection of oxidative stress] which affects the abundance of Malondialdehyde], in Intestines (PMID 34438504)
- cyanoginosin LR results in decreased embryo development, in Embryo, Nonmammalian (PMID 34175825)
- cyanoginosin LR results in decreased hatching (PMID 34175825)
- cyanoginosin LR affects lactate metabolic process, in Intestines (PMID 34438504)
- [cyanoginosin LR affects lactate metabolic process] which affects the abundance of Lactic Acid, in Intestines (PMID 34438504)
- cyanoginosin LR affects the reaction [[Glyphosate affects lactate metabolic process] which affects the abundance of Lactic Acid], in Intestines (PMID 34438504)
- Glyphosate affects the reaction [[cyanoginosin LR affects lactate metabolic process] which affects the abundance of Lactic Acid], in Intestines (PMID 34438504)
- cyanoginosin LR results in increased negative regulation of testosterone biosynthetic process, in Torso, Head (PMID 37295766)
- cyanoginosin LR results in increased negative regulation of thyroid hormone generation, in Torso, Head (PMID 37295766)
- cyanoginosin LR results in increased positive regulation of apoptotic process, in Hepatocytes (PMID 22407967)
- cyanoginosin LR results in increased positive regulation of apoptotic process, in Testis (PMID 34175825)
- cyanoginosin LR results in increased positive regulation of autophagosome assembly, in Testis (PMID 34175825)
- cyanoginosin LR results in increased positive regulation of estradiol secretion, in Torso, Head (PMID 37295766)
- [[beta-N-methylamino-L-alanine co-treated with cyanoginosin LR] affects sensory perception of sound] which affects swimming behavior (PMID 33295630)
- [[beta-N-methylamino-L-alanine co-treated with cyanoginosin LR] results in increased startle response] which affects swimming behavior (PMID 33295630)
